Regulon: CysL regulon
Species: Bacillus amyloliquefaciens FZB42
Database: RegPrecise 3
Biological process: Sulfite reduction
Effector: Sulfate; Sulfite; Thiosulfate
Regulator family: LysR
Regulator locus tag: RBAM_034830
Regulog: CysL - Bacillales
Regulator type: Transcription factor
Regulation mode: repressor (activator)
Size: 3 genes in 2 operons
Method: comparative genomics reconstruction; positions are relative to the first gene's start codon

Regulated operons:
Operon cysJ-cysI
  Sites: ATTAGTAATCTTAAT at -143 (score 5.2); ATTATATATTTTACT at -115 (score 3.9)
  cysJ (RBAM_030610): Sulfite reductase [NADPH] flavoprotein alpha-component (EC 1.8.1.2)
  cysI (RBAM_030600): Sulfite reductase [NADPH] hemoprotein beta-component (EC 1.8.1.2)
Operon cysL
  Sites: ATTAGTAAAATATAT at -64 (score 4.5); ATTAGGAAAAATAAT at -33 (score 4.8)
  cysL (RBAM_034830): Transcriptional regulator for sulfite reductase, LysR family
